Drug group: Rosiptor
KEGG drug group DG02961

[Members]
D11275  Rosiptor (USAN/INN)
D11276  Rosiptor acetate (USAN)
